RELT (Homo sapiens): relations recorded in Comparative Toxicogenomics Database

RELT is affected by 17beta-estradiol [PMID 23019147, 31614463]; Aflatoxin B2 alpha [PMID 30157460]; Delta(9)-tetrahydrocannabinol [PMID 29691375]; FR900359 [PMID 37730182]; Licochalcone B [PMID 33647349]; N(alpha)-methyl-L-tryptophan [PMID 31054353]; aflatoxin B1 [PMID 22100608, 30157460]; all-trans-retinoic acid [PMID 20530235, 33167477]; aristolochic acid A [PMID 33212167]; beauvericin [PMID 29203277]; benzo[a]pyrene [PMID 22228805, 26238291, 27901495, 32234424, 34015484]; bisphenol A [PMID 25181051, 29275510]; cadmium atom [PMID 22562489]; copper(II) sulfate [PMID 19549813]; cyclosporin A [PMID 25562108]; disodium selenite [PMID 18175754]; doxorubicin [PMID 29803840]; methylmercury chloride [PMID 28001369]; nickel atom [PMID 24768652, 25583101]; ozone [PMID 35430440]; paracetamol [PMID 29067470, 33387578]; sodium arsenite [PMID 34032870]; sunitinib [PMID 31533062]; urethane [PMID 28818685].